2-deoxy-D-ribose 1-phosphate degradation in Cutibacterium acnes (strain DSM 16379 / KPA171202) (Propionibacterium acnes)

Class: Carbohydrate degradation

Sub-pathway: D-glyceraldehyde 3-phosphate and acetaldehyde from 2-deoxy-alpha-D-ribose 1-phosphate
Step 2 of 2: Deoxyribose-phosphate aldolase 1, gene deoC1 (PPA1214), UniProt Q6A8F1, EC 4.1.2.4
  2-deoxy-D-ribose 5-phosphate = D-glyceraldehyde 3-phosphate + acetaldehyde [RHEA:12821]
  Location: Cytoplasm
  Evidence for the pathway: by sequence model
Step 2 of 2: Deoxyribose-phosphate aldolase 2, gene deoC2 (PPA2045), UniProt Q6A655, EC 4.1.2.4
  2-deoxy-D-ribose 5-phosphate = D-glyceraldehyde 3-phosphate + acetaldehyde [RHEA:12821]
  Location: Cytoplasm
  Function: Catalyzes a reversible aldol reaction between acetaldehyde and D-glyceraldehyde 3-phosphate to generate 2-deoxy-D-ribose 5-phosphate.
  Evidence for the pathway: by sequence model
